bisphenol A
Peromyscus californicus, Comparative Toxicogenomics Database, MeSH C006780

Bisphenol A results in increased expression of mRNA:
- AFDN, ARF1, ATP13A4, AUTS2, BAP1, BBS2, CBX3, CLEC16A, DHX36, DIXDC1, DMKN, EHD1, ELMOD3, FAM222B, FBXL13, FOXK1, GLCE, HIP1R, KAT5, KDM1B, KDM2A, KIF13A, KLC2, KLHDC10, LAMP2, MAPK15, OTUD7B, PCYOX1, PHACTR2, PIAS3, RALGAPA1, RTEL1, SEC16A, SFT2D1, SGSM1, SLC6A13, SRPK3, TBL2, TMEM38A, TMEM65, TOPORS (PMID 28196854)
- AVP, BDNF, GNRH1, MIR153 (PMID 32297422)
- ESR1, ESR2, KISS1, LEPR (PMID 30003164)

Bisphenol A results in decreased expression of mRNA:
- ALDH7A1, ANK2, CIDEA, COL16A1, COL6A6, DDX11, DHX36, DLG3, EPHA4, FBH1, FNTB, GPRASP2, HIPK3, KCND3, KMT2C, KPNA6, LPIN2, MAN1A1, MMUT, NIPA2, OR1L8, PIGW, POLI, PRKD3, PRSS36, RAVER1, RNGTT, SGCE, SGCG, SHTN1, SLC13A5, STARD13, SYNPO, TASOR2, TECR, TXN2, UPF3B, UQCRC1, WDR12, WDR62 (PMID 28196854)
- ESR2, OXTR (PMID 32297422)

Effects on cell and tissue processes:
- bisphenol A affects innate vocalization behavior (PMID 29912934)
- bisphenol A affects locomotion involved in locomotory behavior (PMID 32297422)
- bisphenol A results in decreased parental behavior (PMID 30003164)
- bisphenol A affects social behavior (PMID 32297422)
- bisphenol A affects vocalization behavior (PMID 32297422)
